Regulon: NtrC regulon
Organism: Rhizobium sp. NGR234
Source: RegPrecise 3
Regulator type: Transcription factor
Regulation mode: activator (repressor)
Size: 21 genes in 7 operons
Method: comparative genomics reconstruction; positions are relative to the first gene's start codon
Biological process: Nitrogen assimilation
Effector: Phosphorylated NtrB, signal histidine kinase
Regulator family: Fis
Regulator locus tag: NGR_c12970
Regulog: NtrC - Rhizobiales

Regulated operons:
- nrtA-nrtB-nrtC. Sites: CGCACAAAATTTCATCA at -297 (score 4.4); TGCCTATTTCTGAGGCA at -269 (score 3.8). Genes: nrtA (NGR_b15160): Nitrate ABC transporter, substrate-binding component; nrtB (NGR_b15170): Nitrate ABC transporter, permease component; nrtC (NGR_b15180): Nitrate ABC transporter, ATP-binding component.
- narK. Sites: TGCCCATCAAATGGGCA at -299 (score 4.1); AGGCTAATATTTGGTCA at -269 (score 3.9). Genes: narK (NGR_b17280): Nitrate/nitrite antiporter.
- nrtC-nasD-nasE-nasA-cysG. Sites: CGCTGCTTTTTTAAGCA at -338 (score 3.8); CGCACAATTATTGACCA at -303 (score 4.3). Genes: nrtC (NGR_b11400): Nitrate ABC transporter, ATP-binding component; nasD (NGR_b11390): Nitrite reductase, large subunit (EC 1.7.1.4); nasE (NGR_b11380): Nitrite reductase, small subunit (EC 1.7.1.4); nasA (NGR_b11370): Assimilatory nitrate reductase, large subunit (EC:1.7.99.4); cysG (NGR_b11360): Uroporphyrinogen-III methyltransferase (EC 2.1.1.107).
- glnB-glnA. Sites: TGATGACTTATTATGCA at -287 (score 4.3); TGCTCAAATAACAGGCT at -255 (score 4.1). Genes: glnB (NGR_c14750): Nitrogen regulatory protein P-II; glnA (NGR_c14740): Glutamine synthetase type I (EC 6.3.1.2).
- nifR3-ntrB-ntrC. Site: TGTCTAAAAATAGTGCA at -25 (score 4). Genes: nifR3 (NGR_c12950): Predicted oxidoreductase, FAD binding; ntrB (NGR_c12960): Nitrogen regulation protein NR(II) (EC 2.7.3.-); ntrC (NGR_c12970): Nitrogen regulation protein NR(I), Fis family.
- uctA-uctB-uctC-speB-NGR_b03860. Sites: TGATCATTTTATAAGCA at -286 (score 4.7); TGCACAAATTATGGGCG at -265 (score 4.6). Genes: uctA (NGR_b03900): Urea carboxylase-related ABC transporter, substrate-binding component; uctB (NGR_b03890): Urea carboxylase-related ABC transporter, permease component; uctC (NGR_b03880): Urea carboxylase-related ABC transporter, ATP-binding component; speB (NGR_b03870): Agmatinase (EC 3.5.3.11); NGR_b03860: Hypothetical protein.
- glnK-amtB. Site: TGCCTGTTTTTTAATCT at -218 (score 3.9). Genes: glnK (NGR_c31500): Nitrogen regulatory protein P-II; amtB (NGR_c31490): Ammonium transporter.
